One subsystem of Szappanos2011_GeneticInteractionNetwork_YeastMetabolism (BioModels MODEL1107190000), a genome-scale metabolic model of Saccharomyces cerevisiae: 19 reactions and 12 genes.

1. 4 Hydroxy L threonine synthase, EC 4.2.3, 4.2.3.1
   H2O + O Phospho 4 hydroxy L threonine => 4 Hydroxy L threonine + Phosphate  (cytosol)
   Genes: THR4 [YCR053W]

2. 2 aminoadipate transaminase, EC 2.6.1.39
   2 Oxoadipate + L Glutamate <=> L 2 Aminoadipate + 2 Oxoglutarate  (cytosol)

3. L aminoadipate semialdehyde dehydrogenase NADPH, EC 1.2.1.31
   L 2 Aminoadipate + ATP + H + Nicotinamide adenine dinucleotide phosphate reduced => L 2 Aminoadipate 6 semialdehyde + AMP + Nicotinamide adenine dinucleotide phosphate + Diphosphate  (cytosol)
   Genes: LYS2 [YBR115C] and LYS5 [YGL154C]

4. saccharopine dehydrogenase NADP L glutamate forming, EC 1.5.1.10
   L 2 Aminoadipate 6 semialdehyde + L Glutamate + H + Nicotinamide adenine dinucleotide phosphate reduced <=> H2O + Nicotinamide adenine dinucleotide phosphate + L Saccharopine  (cytosol)
   Genes: LYS9 [YNR050C]

5. saccharopine dehydrogenase NAD L lysine forming, EC 1.5.1.7
   H2O + Nicotinamide adenine dinucleotide + L Saccharopine <=> 2 Oxoglutarate + H + L Lysine + Nicotinamide adenine dinucleotide reduced  (cytosol)
   Genes: LYS1 [YIR034C]

6. L aminoadipate semialdehyde dehydrogenase NADH, EC 1.2.1.31
   L 2 Aminoadipate + ATP + H + Nicotinamide adenine dinucleotide reduced => L 2 Aminoadipate 6 semialdehyde + AMP + Nicotinamide adenine dinucleotide + Diphosphate  (cytosol)
   Genes: LYS2 [YBR115C] and LYS5 [YGL154C]

7. L allo threonine dehydrogenase, EC 1.1.1.381
   L Allo threonine + Nicotinamide adenine dinucleotide phosphate <=> L 2 Amino 3 oxobutanoate + H + Nicotinamide adenine dinucleotide phosphate reduced  (cytosol)
   Genes: ORA1 [YMR226C]

8. L 2 amino 3 oxobutanoate decarboxylation spontaneous, EC 1.1.1.381
   L 2 Amino 3 oxobutanoate + H => Aminoacetone + CO2  (cytosol)

9. glycine C acetyltransferase irreversible, EC 2.3.1.29
   L 2 Amino 3 oxobutanoate + Coenzyme A => Acetyl CoA + Glycine  (cytosol)

10. 2 methylcitrate dehydratase mitochondrial, EC 4.2.1.79
   2 Hydroxybutane 1 2 4 tricarboxylate <=> But 1 ene 1 2 4 tricarboxylate + H2O  (mitochondria)

11. homoacontinate hydratase mitochondrial, EC 4.2.1.36
   But 1 ene 1 2 4 tricarboxylate + H2O <=> Homoisocitrate  (mitochondria)
   Genes: LYS4 [YDR234W]

12. homoisocitrate dehydrogenase, EC 1.1.1.155
   Homoisocitrate + Nicotinamide adenine dinucleotide <=> H + Nicotinamide adenine dinucleotide reduced + Oxaloglutarate  (mitochondria)
   Genes: LYS12 [YIL094C]

13. non enzymatic reaction, EC 1.1.1.286, 1.1.1.87
   H + Oxaloglutarate <=> 2 Oxoadipate + CO2  (mitochondria)

14. L allo Threonine Aldolase, EC 4.1.2.5
   L Allo threonine => Acetaldehyde + Glycine  (cytosol)
   Genes: GLY1 [YEL046C]

15. L threonine deaminase mitochondrial, EC 4.3.1.19
   L Threonine => 2 Oxobutanoate + Ammonium  (mitochondria)
   Genes: ILV1 [YER086W]

16. 2 Oxobutanoate dehydrogenase, EC 1.2.7.2
   2 Oxobutanoate + Coenzyme A + Nicotinamide adenine dinucleotide => CO2 + Nicotinamide adenine dinucleotide reduced + Propanoyl CoA  (mitochondria)

17. threonine synthase, EC 4.2.3.1
   H2O + O Phospho L homoserine => Phosphate + L Threonine  (cytosol)
   Genes: THR4 [YCR053W]

18. Threonine aldolase, EC 4.1.2.5
   L Threonine => Acetaldehyde + Glycine  (cytosol)
   Genes: GLY1 [YEL046C]

19. L threonine deaminase, EC 4.3.1.19
   L Threonine => 2 Oxobutanoate + Ammonium  (cytosol)
   Genes: CHA1 [YCL064C] or SRY1 [YKL218C]

Genes: THR4, LYS2, LYS5, ORA1, LYS4, LYS12, LYS9, LYS1, GLY1, CHA1, SRY1, ILV1

Subsystem: Threonine and Lysine Metabolism